D-mannose degradation I

Organisms with evidence: Arabidopsis thaliana
Source: PlantCyc 17.0

Identifier: MANNCAT-PWY
Pathway class: D-Mannose-Degradation
Linked pathways: β-D-fructofuranose 6-phosphate -> glycolysis I (from glucose 6-phosphate)
Expected taxonomic range: Eukaryota; Bacteria; Archaea
References: PMID 10956132, 16658925, 16143717, 18755683, 7827498

Summary:
Note: The existence of this pathway has been computationally predicted in more than one plant species. The set of predicted target species can be identified by clicking on the computer icon in the upper right corner of the pathway page and reading the CURATOR11 references. Preliminary reviews by PMN curators, based on various criteria, indicate that the pathway might be relevant in the predicted target species. Nevertheless, experimental evidence to support the existence of this pathway in these species was not found through a literature scan. General Information: There is no convincing evidence for the occurence of free mannose in plants other than during the breakdown of reserve mannans of seeds and the storage mannans of certain vegetative organs. Release of free mannose from storage polymers requires the cooperative activity of α-glycosidases, β-mannanases and β-mannosidases (for review, see ). Nevertheless, D-mannose is a common constituent of carbohydrates and glycoproteins in the cell wall. Following a study of two hexokinases (HKs) in spinach (hexokinases I and II), which were shown to have very low apparent Km values for mannose and high mannokinase activity, it was postulated that those enzymes might contribute to an apparent lack of free mannose in green leaves. In general, mannose is transported into the cell and phosphorylated by HK with an efficiency comparable to glucose. However, the metabolism of α-D-mannose 6-phosphate by either hexose phosphate isomerase (as depicted in this pathway; EC 5.3.1.8) or hexose-6-phosphate dehydrogenase is inefficient (for review, see [PMID 7827498]).

Reaction steps:
1. an [HPr protein]-Nπ-phospho-L-histidine [in] + D-mannopyranose [out] => D-mannopyranose 6-phosphate [in] + an [HPr]-L-histidine [in] (EC 2.7.1.191; TRANS-RXN-165)
   no enzyme is linked to this step in the database
2. D-mannopyranose 6-phosphate <=> β-D-fructofuranose 6-phosphate (EC 5.3.1.8; MANNPISOM-RXN)
   enzyme: mannose-6-phosphate isomerase [Arabidopsis thaliana], encoded by AT1G67070, AT3G02570
   enzyme: phosphomannose isomerase [Cassia coluteoides], gene not recorded; inhibited by D-mannonate 6-phosphate (competitive), D-erythrose 4-phosphate (competitive), 2-deoxy-6-phospho-D-gluconate (competitive), D-mannitol 1-phosphate (competitive). Note: Phosphomannose isomerase (PMI) is involved in the early steps of the (1->4) β mannan chain of galactomannan by catalyzing the conversion of fructose-6-phosphate to mannose-6-phosphate. It is also involved in the reverse reaction during utilization of mannose. PMI was isolated from germinating Cassia coluteoides seeds. An isozyme of PMI was found in developing Cassia coluteoides pods. Both enzyme displayed maximal activity at pH 7.0, with 50% activity at about pH 6.0, but both showed relatively high activity up to pH 11. Their Km values with mannose-6-phosphate slightly varied from 1600 μM to 1900 μM for the seed and pod isozyme, respectively.
   enzyme: phosphomannose isomerase [Apium graveolens], gene not recorded. Note: Phosphomannose isomerase (PMI) is involved in the early steps of the (1->4) β mannan chain of galactomannan by catalyzing the conversion of fructose-6-phosphate to mannose-6-phosphate. It is also involved in the reverse reaction during utilization of mannose. Very high PMI activity (0.5 to 1.0 μmol.min^-1.g^-1 fresh weight) was detected in the petioles of Apium graveolens. The enzyme has not been purified.

Genes (2): AT1G67070, AT3G02570
